Organism: Homo sapiens
Source: DisGeNet, disease

Members (9):
1. CYP2A6, GNAS, KMT2C, KRAS, PEG3, RNF43, ROBO2, SMAD4, TP53

Category: Liver Diseases, Parasitic